Pathway: UMP biosynthesis via de novo pathway
Organism: Pseudomonas fluorescens (strain SBW25)

Class: Pyrimidine metabolism

Sub-pathway: (S)-dihydroorotate from bicarbonate
Step 2 of 3: Aspartate carbamoyltransferase catalytic subunit, gene pyrB (PFLU_5758), UniProt C3K3K2, EC 2.1.3.2
  carbamoyl phosphate + L-aspartate = N-carbamoyl-L-aspartate + phosphate + H(+) [RHEA:20013]
  Function: Catalyzes the condensation of carbamoyl phosphate and aspartate to form carbamoyl aspartate and inorganic phosphate, the committed step in the de novo pyrimidine nucleotide biosynthesis pathway.
  Evidence for the pathway: by sequence model
Step 3 of 3: Dihydroorotase, gene pyrC (PFLU_1154), UniProt C3KBZ0, EC 3.5.2.3
  (S)-dihydroorotate + H2O = N-carbamoyl-L-aspartate + H(+) [RHEA:24296]
  Cofactors: Zn(2+)
  Function: Catalyzes the reversible cyclization of carbamoyl aspartate to dihydroorotate.
  Evidence for the pathway: by sequence model

Sub-pathway: orotate from (S)-dihydroorotate (quinone route)
Step 1 of 1: Dihydroorotate dehydrogenase (quinone), gene pyrD (PFLU_4603), UniProt C3K017, EC 1.3.5.2
  (S)-dihydroorotate + a quinone = orotate + a quinol [RHEA:30187]
  Cofactors: FMN
  Location: Cell membrane; Peripheral membrane protein
  Evidence for the pathway: by sequence model

Sub-pathway: UMP from orotate
Step 1 of 2: Orotate phosphoribosyltransferase, gene pyrE (PFLU_5988), UniProt C3K476, EC 2.4.2.10
  orotidine 5'-phosphate + diphosphate = orotate + 5-phospho-alpha-D-ribose 1-diphosphate [RHEA:10380]
  Cofactors: Mg(2+)
  Evidence for the pathway: by sequence model
Step 2 of 2: Orotidine 5'-phosphate decarboxylase, gene pyrF (PFLU_1851), UniProt C3K758, EC 4.1.1.23
  orotidine 5'-phosphate + H(+) = UMP + CO2 [RHEA:11596]
  Function: Catalyzes the decarboxylation of orotidine 5'-monophosphate (OMP) to uridine 5'-monophosphate (UMP).
  Evidence for the pathway: by sequence model
